Biosynthesis of exopolysaccharide in Lactobacillus johnsonii

Organism: Lactobacillus johnsonii (NCBI taxon 33959)
Biosynthetic class: saccharide
Locus: EF138833.1
Annotation: completeness unknown, quality questionable.

Compounds
- exopolysaccharide

Genes, in cluster order
- ATCC33200LJ0001 (ABM21381.1; 334 aa, + strand): eps transcriptional regulator
- ATCC33200LJ0002 (ABM21382.1; 287 aa, + strand): polymerization and chain length determination protein. predicted role: biosynthetic, additional
- ATCC33200LJ0003 (ABM21383.1; 251 aa, + strand): polymerization and chain length determination protein. predicted role: biosynthetic, additional
- ATCC33200LJ0004 (ABM21384.1; 256 aa, + strand): polymerization and chain length determination protein
- ATCC33200LJ0005 (ABM21385.1; 219 aa, + strand): phospho-glycosyltransferase. predicted role: biosynthetic, additional; domains Bac_transf
- ATCC33200LJ0006 (ABM21386.1; 149 aa, + strand): glycosyltransferase
- ATCC33200LJ0007 (ABM21387.1; 166 aa, + strand): glycosyltransferase. predicted role: biosynthetic, additional; domains Glyco_tran_28_C
- ATCC33200LJ0008 (ABM21388.1; 241 aa, + strand): glycosyltransferase
- ATCC33200LJ0009 (ABM21389.1; 301 aa, + strand): glycosyltransferase. predicted role: biosynthetic, additional; domains Glycos_transf_2
- ATCC33200LJ0010 (ABM21390.1; 340 aa, + strand): glycosyltransferase. predicted role: biosynthetic, additional; domains Glycos_transf_2
- ATCC33200LJ0011 (ABM21391.1; 342 aa, + strand): glycosyltransferase. predicted role: biosynthetic, additional; domains Glycos_transf_2
- ATCC33200LJ0012 (ABM21392.1; 368 aa, + strand): UDP-galactopyranose mutase
- ATCC33200LJ0013 (ABM21393.1; 390 aa, + strand): polymerization and export protein
- ATCC33200LJ0016 (ABM21394.1; 338 aa, + strand): membrane protein
- ATCC33200LJ0022 (ABM21395.1; 441 aa, + strand): hypothetical protein

References: PMID 17142402